FAM83G (Homo sapiens): relations recorded in Comparative Toxicogenomics Database

FAM83G is affected by (-)-epigallocatechin 3-gallate [PMID 31195006]; 17beta-estradiol [PMID 23019147, 31614463]; FR900359 [PMID 37730182]; N(alpha)-methyl-L-tryptophan [PMID 31054353]; N-methyl-4-phenylpyridinium [PMID 24810058]; aflatoxin B1 [PMID 30157460]; aristolochic acid A [PMID 33212167]; benzo[e]pyrene [PMID 30157460]; bisphenol A [PMID 30903817]; caffeine [PMID 35688186]; cisplatin [PMID 27392435]; dicrotophos [PMID 28302478]; methapyrilene [PMID 30157460]; paracetamol [PMID 22230336]; sunitinib [PMID 31533062]; valproic acid [PMID 29154799].